MNXR135798: fatty-acyl-ACP hydrolase

Reaction: (Z)-tetradec-7-enoyl-[acyl-carrier protein] (MNXM1469) + H2O (WATER) = ACP (MNXM740696) + tetradecenoic acid (MNXM83847)
Not balanced or not checked.
EC numbers: 3.1.2.14 (oleoyl-[acyl-carrier-protein] hydrolase)

The same reaction in each source database:
- ModelSEED rxn08435 (fatty-acyl-ACP hydrolase; FA141ACPHi): H2O + Tetradecenoyl-ACP = ACP + tetradecenoate
